roseoflavin biosynthesis

Organisms with evidence: Saccharomyces cerevisiae, Arabidopsis thaliana, Escherichia coli str. K-12 substr. MG1655, Bacillus subtilis, Homo sapiens, Streptomyces davaonensis
Source: MetaCyc
The source copy stores no step order; order and directions below are inferred from shared metabolites.

Reaction steps:
1. ATP + riboflavin => FMN + ADP + H+ (EC 2.7.1.26; RIBOFLAVINKIN-RXN)
   enzyme: riboflavin kinase [Saccharomyces cerevisiae], encoded by FMN1 (YDR236C); located in mitochondrial inner membrane
   enzyme: riboflavin kinase [Arabidopsis thaliana], encoded by AT4G21470 (At4g21470)
   enzyme: riboflavin kinase [Escherichia coli], encoded by ribF (b0025); located in cytosol
   enzyme: riboflavin kinase [Bacillus subtilis], encoded by ribC (BSU16670)
   enzyme: riboflavin kinase [Homo sapiens], encoded by RFK (Q969G6)
2. FMN + oxygen => 8-demethyl-8-formylriboflavin 5'-phosphate + H2O (RXN-18509)
   enzyme: 8-demethyl-8-aminoriboflavin-5'-phosphate synthase [Streptomyces davaonensis], encoded by rosB (BN159_7989)
3. 8-demethyl-8-formylriboflavin 5'-phosphate + H2O + an oxidized unknown electron carrier => 8-carboxy-8-demethylriboflavin 5'-phosphate + a reduced unknown electron carrier + H+ (RXN-18508)
   enzyme: 8-demethyl-8-aminoriboflavin-5'-phosphate synthase [Streptomyces davaonensis], encoded by rosB (BN159_7989)
4. 8-carboxy-8-demethylriboflavin 5'-phosphate + L-glutamate + H2O + 2 oxidized unknown electron carrier => 8-amino-8-demethylriboflavin 5'-phosphate + 2-oxoglutarate + CO2 + 2 reduced unknown electron carrier (RXN-18507)
   enzyme: 8-demethyl-8-aminoriboflavin-5'-phosphate synthase [Streptomyces davaonensis], encoded by rosB (BN159_7989)
5. 8-amino-8-demethylriboflavin 5'-phosphate + H2O => 8-amino-8-demethylriboflavin + phosphate (EC 3.1.3.-; RXN-18506)
   enzyme: 8-amino-8-demethylriboflavin 5'-phosphate phosphatase, gene not recorded
6. S-adenosyl-L-methionine + 8-amino-8-demethylriboflavin => S-adenosyl-L-homocysteine + 8-demethyl-8-(methylamino)riboflavin + H+ (RXN-18505)
   enzyme: 8-amino-8-demethylriboflavin N-methyltransferase [Streptomyces davaonensis], encoded by rosA (BN159_8032)
7. S-adenosyl-L-methionine + 8-demethyl-8-(methylamino)riboflavin => S-adenosyl-L-homocysteine + roseoflavin + H+ (RXN-18504)
   enzyme: 8-demethyl-8-(methylamino)riboflavin N-methyltransferase [Streptomyces davaonensis], encoded by rosA (BN159_8032)

Genes (7): FMN1, AT4G21470, ribF, ribC, RFK, rosB, rosA

Identifier: PWY-7863
Pathway class: Antibiotic Biosynthesis
Expected taxonomic range: Actinobacteria
